(2E)-dodecenoyl-[ACP] + NADPH + H(+) = dodecanoyl-[ACP] + NADP(+)
Rhea reaction RHEA:41880

Left side:
- (2E)-dodecenoyl-[ACP]: GENERIC:9643; reactive part O-(S-2E-dodecenoylpantetheine-4'-phosphoryl)-L-serine residue (CHEBI:78472)
- NADPH [NADPH(4−)]: CHEBI:57783; formula C21H26N7O17P3, charge -4; SMILES NC(=O)C1=CN([C@@H]2O[C@H](COP(=O)([O-])OP(=O)([O-])OC[C@H]3O[C@@H](n4cnc5c(N)ncnc54)[C@H](OP(=O)([O-])[O-])[C@@H]3O)[C@@H](O)[C@H]2O)C=CC1
- H(+) [hydron]: CHEBI:15378; formula H, charge 1; SMILES [H+]
Right side:
- dodecanoyl-[ACP]: GENERIC:9644; reactive part dodecanoyl-pantetheine-4-phosphoryl-serine residue (CHEBI:65264)
- NADP(+) [NADP(3−)]: CHEBI:58349; formula C21H25N7O17P3, charge -3; SMILES NC(=O)c1ccc[n+]([C@@H]2O[C@H](COP(=O)([O-])OP(=O)([O-])OC[C@H]3O[C@@H](n4cnc5c(N)ncnc54)[C@H](OP(=O)([O-])[O-])[C@@H]3O)[C@@H](O)[C@H]2O)c1
Reaction SMILES (left to right): *N[C@@H](COP(=O)([O-])OCC(C)(C)[C@@H](O)C(=O)NCCC(=O)NCCSC(=O)/C=C/CCCCCCCCC)C(*)=O.NC(=O)C1=CN([C@@H]2O[C@H](COP(=O)([O-])OP(=O)([O-])OC[C@H]3O[C@@H](N4C=NC5=C4N=CN=C5N)[C@H](OP(=O)([O-])[O-])[C@@H]3O)[C@@H](O)[C@H]2O)C=CC1.[H+]>>*N[C@@H](COP(=O)([O-])OCC(C)(C)[C@@H](O)C(=O)NCCC(=O)NCCSC(=O)CCCCCCCCCCC)C(*)=O.NC(=O)C1=CC=C[N+]([C@@H]2O[C@H](COP(=O)([O-])OP(=O)([O-])OC[C@H]3O[C@@H](N4C=NC5=C4N=CN=C5N)[C@H](OP(=O)([O-])[O-])[C@@H]3O)[C@@H](O)[C@H]2O)=C1
Status: approved, chemically balanced.

Enzymes curated in Swiss-Prot (9 proteins, 5 organisms):
- Homo sapiens (Human): FASN, Fatty acid synthase (P49327; physiological direction left-to-right; experimental; PMID:7567999, PMID:8962082, PMID:9356448); MECR, Enoyl-[acyl-carrier-protein] reductase, mitochondrial (Q9BV79; physiological direction left-to-right; curator inference; PMID:18479707)
- Bos taurus (Bovine): FASN, Fatty acid synthase (Q71SP7; physiological direction left-to-right; curator inference; PMID:16772574); MECR, Enoyl-[acyl-carrier-protein] reductase, mitochondrial (Q7YS70; physiological direction left-to-right; by similarity)
- Gallus gallus (Chicken): FASN, Fatty acid synthase (P12276; physiological direction left-to-right; by similarity)
- Mus musculus (Mouse): Fasn, Fatty acid synthase (P19096; physiological direction left-to-right; by similarity); Mecr, Enoyl-[acyl-carrier-protein] reductase, mitochondrial (Q9DCS3; physiological direction left-to-right; by similarity)
- Rattus norvegicus (Rat): Fasn, Fatty acid synthase (P12785; physiological direction left-to-right; by similarity); Mecr, Enoyl-[acyl-carrier-protein] reductase, mitochondrial (Q9Z311; physiological direction left-to-right; by similarity)

Literature: PMID:7567999, PMID:9356448, PMID:8962082
